Caption: Carnitine synthesis and degradation pathway. TMA, trimethylamine; TMAO, Trimethylamine N-oxide.
Paper: Metabolomic Markers of Essential Fatty Acids, Carnitine, and Cholesterol Metabolism in Adults and Adolescents with Phenylketonuria. Bridget M Stroup, et al. J Nutr. 2018 Feb;148(2):194-201. PMC6251508, F2
Pathway figure: Carnitine synthesis and degradation pathway
